2,4-diaminopyrimidine
Homo sapiens, Comparative Toxicogenomics Database, MeSH C017205

2,4-diaminopyrimidine analog results in decreased phosphorylation of protein mutant form:
- ALK (PMID 20979473)

Interactions in context:
- ALK gene SNP inhibits the reaction [2,4-diaminopyrimidine analog results in decreased phosphorylation of ALK protein mutant form] (PMID 20979473, 20979473)
- ALK gene SNP results in decreased susceptibility to 2,4-diaminopyrimidine analog (PMID 20979473)
